Level of organisation: Cellular
Cell type: hepatocyte
Component: process unsaturated fatty acid biosynthetic process (GO:0006636), object unsaturated fatty acid (CHEBI:27208), action increased
Upstream events: Up Regulation, SREBF2
Downstream events: Perturbation of cholesterol

Name: Up Regulation, Unsaturated fatty acid
Key event 1285, AOP-Wiki

Part of:
- Perturbation of cholesterol and glutathione homeostasis leading to hepatotoxicity: Integrated multi-OMICS approach for building AOP (AOP 209, as key event)